Reaction: H2O + NADP+ + N6-(L-1,3-Dicarboxypropyl)-L-lysine <-> H+ + L-Glutamate + NADPH + L-2-Aminoadipate 6-semialdehyde (SABIO-RK)
Pathways: Biosynthesis of amino acids; Biosynthesis of secondary metabolites; Lysine biosynthesis; Lysine degradation; Metabolic pathways
KEGG Reaction: R02315